# PTGER2
Type: protein
Organism: Homo sapiens
Identifier: P43116
Protein name: Prostaglandin E2 receptor EP2 subtype

Curated causal relations that act on it:
- prostaglandin E2 (small molecule) up-regulates PTGER2 by chemical activation.
  Evidence (PMID 15299086; Homo sapiens): Pge2 acts via four ep receptors termed ep1 to ep4.
- prostaglandin E2(1-) (small molecule) up-regulates the activity of PTGER2 by chemical activation.
  Evidence (PMID 31160049; Homo sapiens, HEK-293A cell; Ligand-GPCR dataset): Here we systematically quantified ligand-induced interactions between 148 GPCRs and all 11 unique G alpha subunit C-termini. For each receptor, we probed chimeric G alpha subunit activation via a transforming growth factor-alpha (TGF alpha) shedding response in HEK293 cells lacking endogenous Gq/11- and G12/13- signaling.   We defined positive coupling if any member of the subfamily scored LogRAi ≥ -1 and negative coupling if all of the members scored LogRAi < -1 (Figure 3A-B). ROC analysis gives AUC = 0.78 (Figure S4A) when considering high-confidence known coupling data and suggested a threshold of LogRAi ≥ -1.0 for defining true couplings.   The score associated to this interaction has a LogRAi ≥ -1.0.